Organism: Thermococcus onnurineus (strain NA1)

Sub-pathway: L-histidine from 5-phospho-alpha-D-ribose 1-diphosphate
Step 1 of 9: ATP phosphoribosyltransferase, gene hisG (TON_0879), UniProt B6YWA4, EC 2.4.2.17
  1-(5-phospho-beta-D-ribosyl)-ATP + diphosphate = 5-phospho-alpha-D-ribose 1-diphosphate + ATP [RHEA:18473]
  Location: Cytoplasm
  Function: Catalyzes the condensation of ATP and 5-phosphoribose 1-diphosphate to form N'-(5'-phosphoribosyl)-ATP (PR-ATP). Has a crucial role in the pathway because the rate of histidine biosynthesis seems to be controlled primarily by regulation of HisG enzymatic activity.
  Evidence for the pathway: by sequence model
Step 4 of 9: 1-(5-phosphoribosyl)-5-[(5-phosphoribosylamino)methylideneamino] imidazole-4-carboxamide isomerase, gene hisA (TON_0883), UniProt B6YWA8, EC 5.3.1.16
  1-(5-phospho-beta-D-ribosyl)-5-[(5-phospho-beta-D-ribosylamino)methylideneamino]imidazole-4-carboxamide = 5-[(5-phospho-1-deoxy-D-ribulos-1-ylimino)methylamino]-1-(5-phospho-beta-D-ribosyl)imidazole-4-carboxamide [RHEA:15469]
  Location: Cytoplasm
  Evidence for the pathway: by sequence model
Step 5 of 9: Imidazole glycerol phosphate synthase subunit HisF, gene hisF (TON_0884), UniProt B6YWA9, EC 4.3.2.10
  5-[(5-phospho-1-deoxy-D-ribulos-1-ylimino)methylamino]-1-(5-phospho-beta-D-ribosyl)imidazole-4-carboxamide + L-glutamine = D-erythro-1-(imidazol-4-yl)glycerol 3-phosphate + 5-amino-1-(5-phospho-beta-D-ribosyl)imidazole-4-carboxamide + L-glutamate + H(+) [RHEA:24793]
  Location: Cytoplasm
  Function: IGPS catalyzes the conversion of PRFAR and glutamine to IGP, AICAR and glutamate. The HisF subunit catalyzes the cyclization activity that produces IGP and AICAR from PRFAR using the ammonia provided by the HisH subunit.
  Evidence for the pathway: by sequence model

Pathway: L-histidine biosynthesis (amino-acid biosynthesis) in Thermococcus onnurineus (strain NA1).
